Organism: Nostoc sp. (strain PCC 7120 / SAG 25.82 / UTEX 2576)

Member: Phosphatidylglycerol--prolipoprotein diacylglyceryl transferase, gene lgt (all4699), UniProt Q8YN71, EC 2.5.1.145
  L-cysteinyl-[prolipoprotein] + a 1,2-diacyl-sn-glycero-3-phospho-(1'-sn-glycerol) = an S-1,2-diacyl-sn-glyceryl-L-cysteinyl-[prolipoprotein] + sn-glycerol 1-phosphate + H(+) [RHEA:56712]
  Location: Cell inner membrane; Multi-pass membrane protein
  Evidence for the pathway: by sequence model

Pathway: lipoprotein biosynthesis (diacylglyceryl transfer) (protein modification) in Nostoc sp. (strain PCC 7120 / SAG 25.82 / UTEX 2576).
